INTS4
Organism: Homo sapiens
Identifier: Q96HW7
Protein name: Integrator complex subunit 4

Regulation collected from pathway and interaction resources:
1. AR (Androgen receptor) regulates transcription of INTS4 [HTRIdb; PMID 20610535]
2. Binding partners, no direction known: HGS [HINT, IntAct; PMID 26871637, 25416956, 31515488]; INTS9 [HINT, IntAct; PMID 33243860, 33548203, 33961781, 34762484, 36869814, 38570683]

Intercellular roles and location: intracellular